Candidate Homo sapiens genes, from OCR of the figure and alias matching: EGF, EGFR, COX11

Caption: A: EGFR mitochondrial import can be constitutive and the extent can be enhanced by apoptosis inducers (staurosporine and anisomycin), EGF, c-Src, Iressa, cetuximab and rapamycin. Conversely, EGFR mitochondrial transport can be blocked by 3-methyadenine (inhibitor of autophagy and PI-3K) and etoposide. Mitochondrial EGFR retains its tyrosine kinase activity and phosphorylates CoxII; however, the consequence of the phosphorylation is not yet defined. The mitochondrial EGFR-CoxII complex can include c-Src; however, the effects of this interaction are still unknown. Furthermore, mitochondrial accumulation of EGFR led to compromised apoptotic response and resistance to Iressa treatments, while the underlying mechanisms are still undetermined.B: EGFRvIII mitochondrial import is constitutive and can be further enhanced by apoptosis inducers (staurosporine and anisomycin) and by Iressa. Mitochondrial accumulation of EGFRvIII rendered tumor cells highly resistant to apoptotic death and to Iressa treatments, while the mechanisms are still not identified.
Paper: Landscape of EGFR Signaling Network in Human Cancers: Biology and Therapeutic Response in Relation to Receptor Subcellular Locations. Woody Han, et al. Cancer Lett. ;318(2):124-134. PMC3304012, F3
Pathway figure: Landscape of EGFR Signaling Network in Human Cancers: Biology and Therapeutic Response in Relation to Receptor Subcellular Locations
